# LYPD3
Organism: Homo sapiens
Protein name: Ly6/PLAUR domain-containing protein 3

Ligands in cell-cell communication lists:
AGR2 (Anterior gradient protein 2 homolog): listed by ConnectomeDB2025; most lists have ligand and receptor the other way round; PMID 32140067